Type: protein
Organism: Homo sapiens

Curated causal relations that act on it:
1. CEBPE (CCAAT/enhancer-binding protein epsilon) increases the expression of [this protein] by transcriptional regulation (indirect).
  Evidence (PMID 15588942; Homo sapiens, HEK-293 cell): C/EBP_ interacts with C/EBP_ through the leucine-zipper–containing domain. C/EBP_ and C/EBP_ synergistically activate transcription of lactoferrin promoter
2. CEBPG (CCAAT/enhancer-binding protein gamma) increases the expression of [this protein] by transcriptional regulation (indirect).
  Evidence (PMID 15588942; Homo sapiens, HEK-293 cell): C/EBP_ interacts with C/EBP_ through the leucine-zipper–containing domain. C/EBP_ and C/EBP_ synergistically activate transcription of lactoferrin promoter
3. PRKN (E3 ubiquitin-protein ligase parkin) down-regulates the activity of [this protein] by ubiquitination at Lys649 (NGSDCPDkFCLFQSE).
  Evidence (PMID 32786404; Homo sapiens): We propose that Parkin ubiquitylation of [this protein] at K649 perturbs [this protein]'s ability to accumulate intracellular iron levels and that depletion of Parkin, or substitution of K649 on [this protein], allows [this protein] to accumulate intracellular iron levels. Parkin dependent ubiquitylation of [this protein] occurred most often on lysines (K) 182 and 649.

Regulated entity: LTF
Identifier: P02788
Protein name: Lactotransferrin